Caption: A TCA cycle and related amino acid pathways. B Linoleic acid metabolism. Red and blue arrows/text indicate increased or decreased metabolite levels in AML cells versus their CTRL, respectively (|fold change | ≥ 2, q ≤ 0.05) and in the serum or urine of patients compared with CTRL (p < 0.05). Gray metabolite boxes indicate the ones that were not detected by MS analysis. The schemes report the most relevant metabolites in the pathway according to metabolomic data (HETE hydroxyeicosatetraenoic acid, NAA N-acetylaspartate, poly-UFA polyunsaturated fatty acids, TCA trycarboxylic acid cycle).
Paper: Integrated genomic-metabolic classification of acute myeloid leukemia defines a subgroup with NPM1 and cohesin/DNA damage mutations. Giorgia Simonetti, et al. Leukemia. 2021;35(10):2813-2826. PMC8478658, F4
Pathway figure: AML metabolic alterations in the TCA cycle, linoleic acid metabolism, and related pathways
